Pathway figure: lncRNA Mirt1: A Critical Regulatory Factor in Chronic Intermittent Hypoxia Exaggerated Post-MI Cardiac Remodeling
Paper: lncRNA Mirt1: A Critical Regulatory Factor in Chronic Intermittent Hypoxia Exaggerated Post-MI Cardiac Remodeling. Xinxia Wang, et al. Front Genet. 2022;13:818823. PMC8864109, F6
Possible Homo sapiens genes, matched automatically to the figure's text: VTI1A, OTP, CAT, SAP30, AR, ZEB2, CNGA4, ATXN1, AGO2, BMP3, RHO, PAX5, GREM2, INHBA, ANGPT2, LAMA1, ALPL, ALPI, RDX, TUBB4A

Caption: MicroRNA-mRNA co-expression correlation network and target pathway network of core MicroRNAs. (A) MicroRNA—mRNA expression correlation network analysis of core MicroRNAs (miR-466i-5p and miR-574-5p) and their correlated mRNAs regulated by CIH post-MI. Square nodes and round nodes represent MicroRNAs and mRNAs. The lines between nodes indicate a correlation. The size of node represents the correlation strength. (B) Network of the core MicroRNAs (miR-466i-5p and miR-574-5p) and target pathways. Square nodes represent MicroRNAs, round nodes represent pathways, and relationships between them are represented by edges. The size of node represents the correlation strength.
